Type: protein
Organism: Homo sapiens

Targets:
[this protein] up-regulates Epithelial-mesenchymal_transition (phenotype) (indirect). PMID 19055748
[this protein] up-regulates PLAUR by binding. PMID 16456079

Regulator: PLAU
Identifier: P00749
Protein name: Urokinase-type plasminogen activator